Compound: 6beta-Hydroxy-D-homo-17a-oxaandrost-4-ene-3,17-dione
KEGG compound C14983

[Properties]
* Formula: C19H26O4
* Exact mass: 318.1831
* Mol weight: 318.4073

[Cross-references]
* PubChem: 17395981
* ChEBI: 79507
* NIKKAJI: J2.791.452G
